MNXR124045: Hydroquinone exchange

Reaction: hydroquinone [side 1] = hydroquinone [side 2]
Mass and charge balanced. Transport between compartments.
Compounds:
- hydroquinone (MNXM376; chebi:17594), C6H6O2, charge 0, SMILES OC1=CC=C(O)C=C1

The same reaction in each source database:
- BiGG EX_hqn_e (Hydroquinone exchange): Hydroquinone [model boundary] = Hydroquinone [extracellular]
- MetaCyc TRANS-RXN0-529: hydroquinone [inside] => hydroquinone [outside]
- ModelSEED rxn42691: Quinol [inside] = Quinol [outside]
